Histidine Metabolism in Shewanella oneidensis MR-1
Subsystem of OptFlux repository model iSO783, a genome-scale metabolic model of Shewanella oneidensis MR-1. It holds 15 reactions and 14 genes.

1. phosphoribosylpyrophosphate synthetase, EC 2.7.6.1
   ATP + alpha D Ribose 5 phosphate ⇌ AMP + H + 5 Phospho alpha D ribose 1 diphosphate  (cytosol)
   Genes: SO3837

2. ATP phosphoribosyltransferase, EC 2.4.2.17
   ATP + 5 Phospho alpha D ribose 1 diphosphate → Diphosphate + 1 5 Phosphoribosyl ATP  (cytosol)
   Genes: SO2074

3. phosphoribosyl ATP pyrophosphatase, EC 3.6.1.31
   H2O + 1 5 Phosphoribosyl ATP → H + Diphosphate + 1 5 Phosphoribosyl AMP  (cytosol)
   Genes: SO2067

4. phosphoribosyl AMP cyclohydrolase, EC 3.5.4.19
   H + H2O + 1 5 Phosphoribosyl AMP → 1 5 Phosphoribosyl 5 5 phosphoribosylamino methylideneaminoimidazole 4 carboxamide  (cytosol)
   Genes: SO2067

5. 1 5 phosphoribosyl 5 5 phosphoribosylamino methylideneamino imidazole 4 carboxamide isomerase irreversible, EC 5.3.1.16
   1 5 Phosphoribosyl 5 5 phosphoribosylamino methylideneaminoimidazole 4 carboxamide → 5 5 phospho 1 deoxyribulos 1 ylamino methylideneamino 1 5 phosphoribosyl imidazole 4 carboxamide  (cytosol)
   Genes: SO2069

6. Imidazole glycerol 3 phosphate synthase, EC 2.4.2.-, 4.1.3.-, 4.3.2.
   L Glutamine + 5 5 phospho 1 deoxyribulos 1 ylamino methylideneamino 1 5 phosphoribosyl imidazole 4 carboxamide → 5 Amino 1 5 Phospho D ribosyl imidazole 4 carboxamide + D erythro 1 Imidazol 4 yl glycerol 3 phosphate + L Glutamate + 2 H  (cytosol)
   Genes: SO2068 and SO2070

7. imidazoleglycerol phosphate dehydratase, EC 4.2.1.19
   D erythro 1 Imidazol 4 yl glycerol 3 phosphate + H → H2O + 3 Imidazol 4 yl 2 oxopropyl phosphate  (cytosol)
   Genes: SO2071

8. histidinol phosphate transaminase, EC 2.6.1.9
   L Glutamate + 3 Imidazol 4 yl 2 oxopropyl phosphate → 2 Oxoglutarate + H + L Histidinol phosphate  (cytosol)
   Genes: SO2072

9. histidinol phosphatase, EC 3.1.3.15
   H2O + L Histidinol phosphate → L Histidinol + Phosphate  (cytosol)
   Genes: SO2071

10. histidinol dehydrogenase, EC 1.1.1.23
   H2O + L Histidinol + 2 NAD+ → 3 H + L Histidine + 2 Nicotinamide adenine dinucleotide reduced  (cytosol)
   Genes: SO2073

11. histidase, EC 4.3.1.3
   L Histidine → Ammonium + Urocanate  (cytosol)
   Genes: SO0098

12. urocanase, EC 4.2.1.49
   H2O + Urocanate → 4 Imidazolone 5 propanoate  (cytosol)
   Genes: SO0097

13. imidazolonepropionase, EC 3.5.2.7
   4 Imidazolone 5 propanoate + H2O → N Formimidoyl L glutamate  (cytosol)
   Genes: SO0095

14. formimidoylglutamase, EC 3.5.3.8
   N Formimidoyl L glutamate + H2O → Formamide + L Glutamate  (cytosol)
   Genes: SO4198

15. Histidyl tRNA synthetase, EC 6.1.1.21
   ATP + L Histidine + tRNA His HOX → AMP + L Histidyl tRNA His + Diphosphate  (cytosol)
   Genes: SO3311